MNXR123322: 3'-phosphate/5'-hydroxy nucleic acid ligase

Reaction: GMP (MNXM1101285) + diphosphate (MNXM11) + RNA (MNXM90337) = GTP (MNXM1103553) + an [RNA]-3'-ribonucleoside-2',3'-cyclophosphate (MNXM727720) + a 3'-half-tRNA molecule with a 5'-OH end (MNXM729271) + H2O (WATER)
Not balanced or not checked.
Compounds:
- GMP (MNXM1101285; chebi:58115), C10H12N5O8P, charge -2, SMILES NC1=NC2=C(N=CN2[C@@H]2O[C@H](COP(=O)([O-])[O-])[C@@H](O)[C@H]2O)C(=O)N1
- diphosphate (MNXM11; chebi:33019), HO7P2, charge -3, SMILES [H]OP(=O)([O-])OP(=O)([O-])[O-]
- RNA (MNXM90337; keggC:C00046), C15H26O19P3*3, charge 0, SMILES [*][C@@H]1O[C@H](COP(=O)(O)O[C@H]2[C@@H](O)[C@H]([*])O[C@@H]2COP(=O)(O)O[C@H]2[C@@H](O)[C@H]([*])O[C@@H]2COP(=O)(O)O)[C@@H](O)[C@H]1O
- GTP (MNXM1103553; chebi:37565), C10H12N5O14P3, charge -4, SMILES NC1=NC2=C(N=CN2[C@@H]2O[C@H](COP(=O)([O-])OP(=O)([O-])OP(=O)([O-])[O-])[C@@H](O)[C@H]2O)C(=O)N1
- an [RNA]-3'-ribonucleoside-2',3'-cyclophosphate (MNXM727720; metacycM:Cyclic-Phosphate-Terminated-RNAs), C5H6O9P2*2, charge -2, SMILES [*]OP(=O)([O-])OC[C@H]1O[C@@H]([*])[C@@H]2OP(=O)([O-])O[C@@H]21
- a 3'-half-tRNA molecule with a 5'-OH end (MNXM729271; metacycM:Pre-tRNA-3-prime-half-molecules), C5H8O7P*2, charge -1, SMILES [*]OP(=O)([O-])O[C@H]1[C@@H](O)[C@H]([*])O[C@@H]1CO
- H2O (WATER; mnx:WATER), H2O, charge 0, SMILES [H]O[H]
EC numbers: 6.5.1.8 (3'-phosphate/5'-hydroxy nucleic acid ligase)

The same reaction in each source database:
- MetaCyc RXN0-6566: an [RNA]-3'-ribonucleoside-2',3'-cyclophosphate + a 5'-hydroxy-ribonucleotide-3'-[RNA] + GTP + H2O => a ribonucleic acid + GMP + diphosphate + H+
